Pathway figure: Map of the trans-resveratrol biosynthetic pathway
Paper: Engineering of a microbial coculture of Escherichia coli strains for the biosynthesis of resveratrol. José M. Camacho-Zaragoza, et al. Microb Cell Fact. 2016;15:163. PMC5041211, Fig. 1

Caption: Map of the trans-resveratrol biosynthetic pathway. TAL, tyrosine ammonia lyase, PAL phenylalanine ammonia lyase, C4H cinnamate 4-hydroxylase, 4CL 4-coumaroyl-CoA ligase, STS stilbene synthase, ACC acetyl-CoA carboxylase
